Reaction: Salmochelin-SX [side 1] = Salmochelin-SX [side 2]
Mass and charge balanced. Transport between compartments.
Compounds:
- Salmochelin-SX (MNXM146623; biggM:salchsx)

The same reaction in each source database:
- BiGG: Salmochelin-SX [model boundary] = Salmochelin-SX [extracellular]
- BiGG: Salmochelin-SX [periplasm] = Salmochelin-SX [extracellular]
- BiGG: Salmochelin-SX [cytosol] = Salmochelin-SX [periplasm]

Names: Salmochelin SX exchange; Salmochelin SX via diffusion extracellular to periplasm; Salmochelin SX facilitated transport periplasm

Source identifiers: BiGG EX_salchsx_e, BiGG SALCHSXtex, BiGG SALCHSXtpp
MetaNetX MNXR104262
